Cryz, crystallin, zeta (Mus musculus)

Lipid-related gene in the LIPID MAPS Proteome Database (LMP005931). Gene ID 12972. UniProt P47199.

Synonyms: Sez9
Alternate names: quinone oxidoreductase; zeta-crystallin; quinone reductase; NADPH:quinone reductase
Map Location: 3 H4 3
EC Number: 1.6.5.5
Catalytic Activity: NADPH + 2 quinone = NADP(+) + 2 semiquinone.
Function: Does not have alcohol dehydrogenase activity. Binds NADP and acts through a one-electron transfer process. Orthoquinones, such as 1,2-naphthoquinone or 9,10-phenanthrenequinone, are the best substrates (in vitro). May act in the detoxification of xenobiotics. Interacts with (AU)-rich elements (ARE) in the 3'-UTR of target mRNA species and enhances their stability. NADPH binding interferes with mRNA binding (By similarity). {ECO:0000250}.
Similarity: Belongs to the zinc-containing alcohol dehydrogenase family. Quinone oxidoreductase subfamily. {ECO:0000305}.
Subcellular Location: Cytoplasm {ECO:0000250}.
Subunit: Homotetramer. {ECO:0000250}.
GO function: mRNA 3'-UTR binding (ISS); NADP binding (ISO); NADPH binding (ISS); NADPH:quinone reductase activity (ISS); zinc ion binding (IEA)
GO process: protein homotetramerization (IEA); xenobiotic catabolic process (ISS)
GO component: cytosol (ISS); extracellular vesicular exosome (IEA); Golgi apparatus (IEA)
Domains: Alcohol dehydrogenase GroES-like; Alcohol dehydrogenase superfamily, zinc-type; Alcohol dehydrogenase, C-terminal; GroES (chaperonin 10)-like; NAD(P)-binding domain; Quinone oxidoreductase/zeta-crystallin, conserved site